Rivaroxaban
Rattus norvegicus, Comparative Toxicogenomics Database, MeSH D000069552

Interactions in context:
- Rivaroxaban inhibits the reaction [Carbon Tetrachloride results in increased expression of ACTA2 protein] (PMID 30719803)
- Rivaroxaban inhibits the reaction [Carbon Tetrachloride results in decreased expression of ALB protein] (PMID 30719803)
- Rivaroxaban inhibits the reaction [Carbon Tetrachloride results in increased expression of F3 protein] (PMID 30719803)
- Rivaroxaban inhibits the reaction [Cisplatin results in increased expression of F3 protein] (PMID 36122812)
- Rivaroxaban inhibits the reaction [Carbon Tetrachloride results in increased expression of GPT protein] (PMID 30719803)
- Rivaroxaban inhibits the reaction [Cisplatin results in increased activity of GPT protein] (PMID 36122812)
- Rivaroxaban inhibits the reaction [Cisplatin results in decreased expression of HSD17B3 mRNA] (PMID 36122812)
- Rivaroxaban inhibits the reaction [Cisplatin results in decreased expression of HSD3B7 mRNA] (PMID 36122812)
- Rivaroxaban inhibits the reaction [Carbon Tetrachloride results in increased expression of IL1B protein] (PMID 30719803)
- Rivaroxaban inhibits the reaction [Cisplatin results in increased expression of IL1B protein] (PMID 36122812)
- Rivaroxaban inhibits the reaction [Cisplatin results in increased phosphorylation of RELA protein] (PMID 36122812)
- Rivaroxaban inhibits the reaction [Cisplatin results in decreased expression of STAR mRNA] (PMID 36122812)
- Rivaroxaban inhibits the reaction [Carbon Tetrachloride results in increased expression of TGFB1 protein] (PMID 30719803)
- Rivaroxaban inhibits the reaction [Carbon Tetrachloride results in increased expression of TNF protein] (PMID 30719803)
- Rivaroxaban inhibits the reaction [Cisplatin results in increased expression of TNF protein] (PMID 36122812)
- Rivaroxaban inhibits the reaction [Cisplatin results in increased expression of VCAM1 protein] (PMID 36122812)

Effects on cell and tissue processes:
- Rivaroxaban inhibits the reaction [Cisplatin results in decreased alkaline phosphatase activity], in Testis (PMID 36122812)
- [[1-(5-(2-fluorophenyl)-1-(pyridin-3-ylsulfonyl)-1H-pyrrol-3-yl)-N-methylmethanamine affects response to xenobiotic stimulus] which affects the metabolism of Rivaroxaban] which affects blood coagulation, in Blood (PMID 39643151)
- [1-(5-(2-fluorophenyl)-1-(pyridin-3-ylsulfonyl)-1H-pyrrol-3-yl)-N-methylmethanamine results in decreased metabolism of Rivaroxaban] which results in decreased blood coagulation, in Blood (PMID 39643151)
- [1-(5-(2-fluorophenyl)-1-(pyridin-3-ylsulfonyl)-1H-pyrrol-3-yl)-N-methylmethanamine results in decreased susceptibility to Rivaroxaban] which results in decreased blood coagulation, in Blood (PMID 39643151)
- Rivaroxaban inhibits the reaction [Cisplatin results in increased cell population proliferation], in Testis, Leydig Cells (PMID 36122812)
- Rivaroxaban inhibits the reaction [[Cisplatin results in increased detection of oxidative stress] which results in increased abundance of Malondialdehyde], in Testis (PMID 36122812)
- Rivaroxaban inhibits the reaction [[Cisplatin results in increased detection of oxidative stress] which results in increased abundance of Nitric Oxide], in Testis (PMID 36122812)
- Rivaroxaban inhibits the reaction [Cisplatin results in decreased glutathione peroxidase activity], in Testis (PMID 36122812)
- Rivaroxaban inhibits the reaction [Cisplatin results in increased L-aspartate:2-oxoglutarate aminotransferase activity], in Testis (PMID 36122812)
- Rivaroxaban inhibits the reaction [Carbon Tetrachloride results in increased protein oxidation], in Liver (PMID 30719803)
- [1-(5-(2-fluorophenyl)-1-(pyridin-3-ylsulfonyl)-1H-pyrrol-3-yl)-N-methylmethanamine affects response to xenobiotic stimulus] which affects the metabolism of Rivaroxaban, in Microsomes, Liver (PMID 39643151)
- [1-(5-(2-fluorophenyl)-1-(pyridin-3-ylsulfonyl)-1H-pyrrol-3-yl)-N-methylmethanamine affects response to xenobiotic stimulus] which affects the metabolism of Rivaroxaban (PMID 39643151)
- [Amlodipine affects response to xenobiotic stimulus] which affects the metabolism of Rivaroxaban, in Microsomes, Liver (PMID 39643151)
- [Carvedilol affects response to xenobiotic stimulus] which affects the metabolism of Rivaroxaban, in Microsomes, Liver (PMID 39643151)
- [Celecoxib affects response to xenobiotic stimulus] which affects the metabolism of Rivaroxaban, in Microsomes, Liver (PMID 39643151)
- [Esomeprazole affects response to xenobiotic stimulus] which affects the metabolism of Rivaroxaban, in Microsomes, Liver (PMID 39643151)
- [Felodipine affects response to xenobiotic stimulus] which affects the metabolism of Rivaroxaban, in Microsomes, Liver (PMID 39643151)
- [Lansoprazole affects response to xenobiotic stimulus] which affects the metabolism of Rivaroxaban, in Microsomes, Liver (PMID 39643151)
- [Nimodipine affects response to xenobiotic stimulus] which affects the metabolism of Rivaroxaban, in Microsomes, Liver (PMID 39643151)
- [Nisoldipine affects response to xenobiotic stimulus] which affects the metabolism of Rivaroxaban, in Microsomes, Liver (PMID 39643151)
- [Omeprazole affects response to xenobiotic stimulus] which affects the metabolism of Rivaroxaban, in Microsomes, Liver (PMID 39643151)
- [Pantoprazole affects response to xenobiotic stimulus] which affects the metabolism of Rivaroxaban, in Microsomes, Liver (PMID 39643151)
- [Rabeprazole affects response to xenobiotic stimulus] which affects the metabolism of Rivaroxaban, in Microsomes, Liver (PMID 39643151)
- [Ritonavir affects response to xenobiotic stimulus] which affects the metabolism of Rivaroxaban, in Microsomes, Liver (PMID 39643151)
- Rivaroxaban inhibits the reaction [Cisplatin results in decreased spermatogenesis], in Testis (PMID 36122812)
- Rivaroxaban inhibits the reaction [Cisplatin results in decreased superoxide dismutase activity], in Testis (PMID 36122812)
- Rivaroxaban inhibits the reaction [[Cisplatin affects testosterone biosynthetic process] which results in decreased abundance of Testosterone], in Serum (PMID 36122812)
